Reaction: N-(indole-3-acetyl)-L-leucine (MNXM726476) [side 1] = N-(indole-3-acetyl)-L-leucine (MNXM726476) [side 2]
Mass and charge balanced. Transport between compartments.
Compounds:
- N-(indole-3-acetyl)-L-leucine (MNXM726476; chebi:71675), C16H20N2O3, charge 0, SMILES CC(C)C[C@H](NC(=O)CC1=CNC2=CC=CC=C12)C(=O)O

The same reaction in each source database:
- ModelSEED: IAA-Leu [inside] = IAA-Leu [outside]

Names: TR_met900_c_r; TR_met900_c_m

Source identifiers: ModelSEED rxn32046, ModelSEED rxn32047
MetaNetX MNXR180088
